# Fipravirimat
KEGG drug group DG03256

## Members
- D12523  Fipravirimat (USAN/INN)
- D12535  Fipravirimat mesylate (USAN)
